RHEA:47088: (24R,25R)-3alpha,7alpha,12alpha,24-tetrahydroxy-5beta-cholestan-26-oyl-CoA + NAD(+) = 3alpha,7alpha,12alpha-trihydroxy-24-oxo-5beta-cholestan-26-oyl-CoA + NADH + H(+)

Participants:
- (24R,25R)-3alpha,7alpha,12alpha,24-tetrahydroxy-5beta-cholestan-26-oyl-CoA [(24R,25R)-3α,7α,12α,24-tetrahydroxy-5β-cholestan-26-oyl-CoA(4−)]: CHEBI:59807; formula C48H76N7O21P3S, charge -4; SMILES C[C@H](CC[C@@H](O)[C@@H](C)C(=O)SCCNC(=O)CCNC(=O)[C@H](O)C(C)(C)COP(=O)([O-])OP(=O)([O-])OC[C@H]1O[C@@H](n2cnc3c(N)ncnc32)[C@H](O)[C@@H]1OP(=O)([O-])[O-])[C@H]1CC[C@H]2[C@@H]3[C@H](O)C[C@@H]4C[C@H](O)CC[C@]4(C)[C@H]3C[C@H](O)[C@]12C
- NAD(+) [NAD(1−)]: CHEBI:57540; formula C21H26N7O14P2, charge -1; SMILES NC(=O)c1ccc[n+]([C@@H]2O[C@H](COP(=O)([O-])OP(=O)([O-])OC[C@H]3O[C@@H](n4cnc5c(N)ncnc54)[C@H](O)[C@@H]3O)[C@@H](O)[C@H]2O)c1
- 3alpha,7alpha,12alpha-trihydroxy-24-oxo-5beta-cholestan-26-oyl-CoA [3α,7α,12α-trihydroxy-24-oxo-5β-cholestan-26-oyl-CoA(4−)]: CHEBI:58507; formula C48H74N7O21P3S, charge -4; SMILES CC(C(=O)CC[C@@H](C)[C@H]1CC[C@H]2[C@@H]3[C@H](O)C[C@@H]4C[C@H](O)CC[C@]4(C)[C@H]3C[C@H](O)[C@]12C)C(=O)SCCNC(=O)CCNC(=O)[C@H](O)C(C)(C)COP(=O)([O-])OP(=O)([O-])OC[C@H]1O[C@@H](n2cnc3c(N)ncnc32)[C@H](O)[C@@H]1OP(=O)([O-])[O-]
- NADH [NADH(2−)]: CHEBI:57945; formula C21H27N7O14P2, charge -2; SMILES NC(=O)C1=CN([C@@H]2O[C@H](COP(=O)([O-])OP(=O)([O-])OC[C@H]3O[C@@H](n4cnc5c(N)ncnc54)[C@H](O)[C@@H]3O)[C@@H](O)[C@H]2O)C=CC1
- H(+) [hydron]: CHEBI:15378; formula H, charge 1; SMILES [H+]
Reaction SMILES (left to right): [H][C@@]12C[C@H](O)CC[C@]1(C)[C@@]1([H])C[C@H](O)[C@@]3(C)[C@@]([H])(CC[C@]3([H])[C@]([H])(C)CC[C@@H](O)[C@@H](C)C(=O)SCCNC(=O)CCNC(=O)[C@H](O)C(C)(C)COP(=O)([O-])OP(=O)([O-])OC[C@H]3O[C@@H](N4C=NC5=C4N=CN=C5N)[C@H](O)[C@@H]3OP(=O)([O-])[O-])[C@]1([H])[C@H](O)C2.NC(=O)C1=CC=C[N+]([C@@H]2O[C@H](COP(=O)([O-])OP(=O)([O-])OC[C@H]3O[C@@H](N4C=NC5=C4N=CN=C5N)[C@H](O)[C@@H]3O)[C@@H](O)[C@H]2O)=C1>>[H][C@@]12C[C@H](O)CC[C@]1(C)[C@@]1([H])C[C@H](O)[C@@]3(C)[C@@]([H])(CC[C@]3([H])[C@]([H])(C)CCC(=O)C(C)C(=O)SCCNC(=O)CCNC(=O)[C@H](O)C(C)(C)COP(=O)([O-])OP(=O)([O-])OC[C@H]3O[C@@H](N4C=NC5=C4N=CN=C5N)[C@H](O)[C@@H]3OP(=O)([O-])[O-])[C@]1([H])[C@H](O)C2.NC(=O)C1=CN([C@@H]2O[C@H](COP(=O)([O-])OP(=O)([O-])OC[C@H]3O[C@@H](N4C=NC5=C4N=CN=C5N)[C@H](O)[C@@H]3O)[C@@H](O)[C@H]2O)C=CC1.[H+]
Status: approved, chemically balanced.
Cross-references: Reactome R-HSA-193455.3

Enzymes curated in Swiss-Prot (3 proteins, 3 organisms):
- Homo sapiens (Human): HSD17B4, Peroxisomal multifunctional enzyme type 2 (P51659; physiological direction left-to-right; experimental; PMID:10706581, PMID:9482850)
- Mus musculus (Mouse): Hsd17b4, Peroxisomal multifunctional enzyme type 2 (P51660; physiological direction left-to-right; by similarity)
- Rattus norvegicus (Rat): Hsd17b4, Peroxisomal multifunctional enzyme type 2 (P97852; physiological direction left-to-right; by similarity)

Literature: PMID:9482850, PMID:10706581
